5-hydroxythienilic acid
organism not stated, Comparative Toxicogenomics Database, MeSH C041405

Interactions in context:
- CYP2C9 protein results in increased chemical synthesis of 5-hydroxythienilic acid (PMID 22329513)
